RIDDLE syndrome
Homo sapiens, PhosphoSitePlus disease-associated sites

Proteins with increased modification (4):
- ATM (ATM serine/threonine kinase): S1981-p increased (in irradiated fibroblasts); PMID 17940005
- NBN (nibrin): S343-p increased (in irradiated fibroblasts); PMID 17940005
- SMC1A (structural maintenance of chromosomes 1A): S966-p increased (in irradiated fibroblasts); PMID 17940005
- TP53BP1 (tumor protein p53 binding protein 1): S1778-p increased (in irradiated fibroblasts); PMID 17940005

Proteins with decreased modification (1):
- CHEK1 (checkpoint kinase 1): S345-p decreased (in irradiated fibroblasts); PMID 17940005
